MNXR172956: isocitrate dehydrogenase (NADP(+))

Reaction: Enzyme-inhibitor complex (MNXM1099741) = IDH1 (MNXM1100238) + 2,6-Bis-((1H-imidazol-1-yl)methyl)-4-(2,4,4-trimethylpentan-2-yl)-phenol (MNXM819792)
Not balanced or not checked.
Compounds:
- Enzyme-inhibitor complex (MNXM1099741; sabiorkM:30233)
- IDH1 (MNXM1100238; sabiorkM:31254)
- 2,6-Bis-((1H-imidazol-1-yl)methyl)-4-(2,4,4-trimethylpentan-2-yl)-phenol (MNXM819792; sabiorkM:31298), C22H30N4O, charge 0, SMILES CC(C)(C)CC(C)(C)C1=CC(CN2C=CN=C2)=C(O)C(CN2C=CN=C2)=C1
EC numbers: 1.1.1.42 (isocitrate dehydrogenase (NADP(+)))

The same reaction in each source database:
- SABIO-RK 15188: IDH1 + 2,6-Bis-((1H-imidazol-1-yl)methyl)-4-(2,4,4-trimethylpentan-2-yl)-phenol = Enzyme-inhibitor complex
